Reaction: Digalactosyl-diacylglycerol(18:1(9Z)/16:2(9Z,12Z)) + UDP = 1,2-Diacyl-3-O-galactosyl-sn-glycerol(18:1(9Z)/16:2(9Z,12Z)) + UDP-alpha-D-galactose
Not balanced or not checked.
Compounds:
- Digalactosyl-diacylglycerol(18:1(9Z)/16:2(9Z,12Z)) (MNXM1092841; biggM:dgdg1819Z162n4)
- UDP (MNXM1102128; chebi:58223), C9H11N2O12P2, charge -3, SMILES O=C1C=CN([C@@H]2O[C@H](COP(=O)([O-])OP(=O)([O-])[O-])[C@@H](O)[C@H]2O)C(=O)N1
- 1,2-Diacyl-3-O-galactosyl-sn-glycerol(18:1(9Z)/16:2(9Z,12Z)) (MNXM1093374; biggM:mgdg1819Z162n4)
- UDP-alpha-D-galactose (MNXM1104754; chebi:66914), C15H22N2O17P2, charge -2, SMILES O=C1C=CN([C@@H]2O[C@H](COP(=O)([O-])OP(=O)([O-])O[C@H]3O[C@H](CO)[C@H](O)[C@H](O)[C@H]3O)[C@@H](O)[C@H]2O)C(=O)N1

The same reaction in each source database:
- BiGG: H+ + UDP C9H11N2O12P2 + Digalactosyl-diacylglycerol(18:1(9Z)/16:2(9Z,12Z)) = UDPgalactose + 1,2-Diacyl-3-O-galactosyl-sn-glycerol(18:1(9Z)/16:2(9Z,12Z))

Names: UDP-galactose-dependent DGDG synthase(18:1(9Z)/16:2(9Z,12Z))

Source identifiers: BiGG DGDGS_OLE_HDDE_h
MetaNetX MNXR155769
